Pathway figure: NOD1 and TLR4 signaling pathways and the main target of CBN in the suppression of LPS-induced inflammation
Paper: Columbianadin Suppresses Lipopolysaccharide (LPS)-Induced Inflammation and Apoptosis through the NOD1 Pathway. Chao Zhang, et al. Molecules. 2019 Feb;24(3):549. PMC6384818, Figure 6
Automatic matches of the figure's words to Homo sapiens gene names (unchecked): TLR4, NOD1, MYD88, IL1B, CXCL1

Caption: The NOD1 and TLR4 signaling pathways and the main target of CBN in the suppression of LPS-induced inflammation.
